Pathway figure: Auto and promiscuous regulation of the expression of cytokin receptors
Paper: Modeling the Hematopoietic Landscape. Geoffrey Brown, et al. Front Cell Dev Biol. 2019;7:104. PMC6591273, F4
Text mining of the figure suggests these Homo sapiens genes: CSF1R, CSF2RA, CSF3R, SPI1, CEBPA

Caption: Auto and promiscuous regulation of the expression of cytokin receptors. Macrophage-colony stimulating factor and granulocyte/ macrophage-colony stimulating factor/granulocyte-colony stimulating factor can instruct macrophage and neutrophil fates, respectively. Macrophage-colony stimulating factor receptor (M-CSFR) instruction of HSCs leads to expression of the transcription factor PU.1. PU.1 in turn regulates expression of the M-CSFR, the granulocyte/macrophage-colony stimulating factor receptor (GM-CSFR) and the granulocyte-colony stimulating factor receptor (G-CSFR). G-CSF receptor signaling increases the expression of C/EBPα that regulates the expression of the GM-CSFR and the G-CSFR. A complex interplay between transcription factors and the expression of cytokine receptors might underlie meta-stable bi-lineage cell states and allow HSCs that express the M-CSFR and cytokine stimulated to co-express G-CSFR “side step” to an adjacent pathway ().
